One subsystem of RECON1, a genome-scale metabolic model of Homo sapiens: 13 reactions and 27 genes.

- Methanol + NAD+ ⇌ Formaldehyde + H+ + NADH in the cytosol. Alcohol dehydrogenase (methanol) (EC 1.1.1.244), encoded by ADH1C or ADH6 or ADHFE1 or ADH1B or ADH4 or (ADH1A and ADH1C) or ADH5 or ADH1A or ADH7 or PTGR3 or (ADH1B and ADH1C) or (ADH1B and ADH1A) or PTGR3.
- 2 Hydrogen peroxide → 2 H2O + O2 in the peroxisome/glyoxysome. Catalase A  peroxisomal (EC 1.11.1.21, 1.11.1.6), encoded by CAT.
- Farnesyl diphosphate + 7 Isopentenyl diphosphate → All trans Decaprenyl diphosphate + 7 Diphosphate in the cytosol. Decaprenyl synthase (EC 2.5.1.91), no gene assigned.
- CO2 + H2O ⇌ Carbonic acid in the mitochondria. Carboxylic acid dissociation, encoded by CA5B or CA5A.
- H+ + Bicarbonate ⇌ Carbonic acid in the mitochondria. Carboxylic acid dissociation, mitochondrial, no gene assigned.
- CO2 + H2O ⇌ Carbonic acid in the cytosol. Carboxylic acid dissociation, encoded by CA1 or CA13 or CA9 or CA12 or CA7 or CA14 or CA2 or CA12 or CA3 or CA4 or CA7.
- H+ + Bicarbonate ⇌ Carbonic acid in the cytosol. Carboxylic acid dissociation, no gene assigned.
- H2O + Diphosphate → H+ + 2 Phosphate in the endoplasmic reticulum. Inorganic diphosphatase, endoplasmic reticulum (EC 3.6.1.1), encoded by G6PC3 or G6PC1 or G6PC2.
- H2O + Diphosphate → H+ + 2 Phosphate in the nucleus. Inorganic diphosphatase, nuclear (EC 3.6.1.1), no gene assigned.
- Hydrogen peroxide + Methanol → Formaldehyde + 2 H2O in the cytosol. Peroxidase (multiple substrates) (EC 1.11.1.7, 1.11.1.21, 1.11.1.6), encoded by EPX.
- Hydrogen peroxide + Methanol → Formaldehyde + 2 H2O in the lysosome. Peroxidase (multiple substrates) (EC 1.11.1.7, 1.11.1.21, 1.11.1.6), encoded by MPO.
- H+ + NADPH + Ubiquinone-10 → NADP+ + Ubiquinol-10 in the cytosol. Thioredoxin (ubiquinone 10) reductase (NADPH), encoded by TXNRD1 or TXNRD1 or TXNRD1 or TXNRD1.
- H+ + NADH + Ubiquinone-10 → NAD+ + Ubiquinol-10 in the cytosol. Thioredoxin (ubiquinone 10) reductase (NADH), encoded by TXNRD1 or TXNRD1 or TXNRD1 or TXNRD1.

Genes: ADH1C, ADH6, ADHFE1, ADH1B, ADH4, ADH1A, ADH5, ADH7, PTGR3, CAT, CA5B, CA5A, CA1, CA13, CA9, CA12, CA7, CA14, CA2, CA3, CA4, G6PC3, G6PC1, G6PC2, EPX, MPO, TXNRD1

Subsystem: Miscellaneous